iECOK1_1307: Alanine and Aspartate Metabolism
Organism: Escherichia coli IHE3034
10 reactions and 12 genes.

1. Alanine racemase (ALAR), EC 5.1.1.1
   L-Alanine ⇌ D-Alanine  (cytosol)
   Genes: alr [ECOK1_1336] or alr [ECOK1_4543]

2. D-Amino acid dehydrogenase (DAAD), EC 1.4.99.1
   D-Alanine + FAD + H2O → FADH2 + Ammonium + Pyruvate  (cytosol)
   Genes: dadA [ECOK1_1335]

3. L-alanine transaminase (ALATA_L), EC 2.6.1.2
   2-Oxoglutarate + L-Alanine ⇌ L-Glutamate + Pyruvate  (cytosol)
   Genes: ECOK1_2523 or ECOK1_2695

4. Aspartate transaminase (ASPTA), EC 2.6.1.1
   2-Oxoglutarate + L-Aspartate ⇌ L-Glutamate + Oxaloacetate  (cytosol)
   Genes: aspC [ECOK1_0995]

5. L-asparaginase (ASNNpp), EC 3.5.1.38, 3.5.5.4, 3.5.1.1
   L-Asparagine + H2O → L-Aspartate + Ammonium  (periplasm)
   Genes: ansB [ECOK1_3345]

6. Valine-pyruvate aminotransferase (VPAMTr_copy2), EC 2.6.1.66
   3-Methyl-2-oxobutanoate + L-Alanine → Pyruvate + L-Valine  (cytosol)
   Genes: avtA [ECOK1_4019]

7. L-asparaginase (ASNN), EC 3.5.1.38, 3.5.5.4, 3.5.1.1
   L-Asparagine + H2O → L-Aspartate + Ammonium  (cytosol)
   Genes: ansA [ECOK1_1886] or ECOK1_0830

8. Asparagine synthase (glutamine-hydrolysing) (ASNS1), EC 6.3.5.4
   L-Aspartate + ATP + L-Glutamine + H2O → AMP + L-Asparagine + L-Glutamate + H+ + Diphosphate  (cytosol)
   Genes: asnB [ECOK1_0674]

9. Asparagine synthetase (ASNS2), EC 6.3.1.1, 6.3.5.4
   L-Aspartate + ATP + Ammonium → AMP + L-Asparagine + H+ + Diphosphate  (cytosol)
   Genes: asnA [ECOK1_4193]

10. L-aspartase (ASPT), EC 4.3.1.1
   L-Aspartate → Fumarate + Ammonium  (cytosol)
   Genes: aspA [ECOK1_4651]

Genes: alr, ECOK1_2523, ECOK1_2695, ansA, ECOK1_0830, ansB, asnB, asnA, aspA, aspC, dadA, avtA